TMCO1: innate immunity interactions
Curated in InnateDB. Organism: Homo sapiens.

Complex of 28 interactors (physical association). anti tag coimmunoprecipitation, epithelial cell, embryonic kidney cell line, PMID 21903422